MNXR163916: anthocyanidin synthase

Reaction: 2-oxoglutarate (MNXM1368744) + H(+) (MNXM1) + O2 (MNXM735438) + a (2R,3S,4S)-leucoanthocyanidin (MNXM738692) = CO2 (MNXM13) + succinate (MNXM25) + an anthocyanidin with a 3-hydroxy group (MNXM730263) + 2 H2O (WATER)
Mass and charge balanced.
EC numbers: 1.14.20.4 (anthocyanidin synthase)

The same reaction in each source database:
- MetaCyc RXN-18385: a (2R,3S,4S)-leucoanthocyanidin + 2-oxoglutarate + dioxygen + H+ => an anthocyanidin with a 3-hydroxy group + succinate + CO2 + 2 H2O
